Pathway: protein pupylation
Organism: Mycobacterium bovis (strain BCG / Tokyo 172 / ATCC 35737 / TMC 1019)

Class: Protein modification

Member: Pup--protein ligase, gene pafA (JTY_2111), UniProt C1AQ16, EC 6.3.1.19
  ATP + [prokaryotic ubiquitin-like protein]-L-glutamate + [protein]-L-lysine = ADP + phosphate + N(6)-([prokaryotic ubiquitin-like protein]-gamma-L-glutamyl)-[protein]-L-lysine.
  Evidence for the pathway: by sequence model
